Curated chemical-gene interactions, Comparative Toxicogenomics Database
Organism: Homo sapiens

The compound results in decreased activity of protein:
- ABCB11 (PMID 20829430)
- KCNH2 (PMID 28551711)

Interactions in context:
- the compound inhibits the reaction [GSTP1 protein results in increased metabolism of 1-chloro-2,4-dinitrobenzene-glutathione conjugate] (PMID 23769903)

Compound: Clofazimine (MeSH D002991)
